nonaprenyl diphosphate biosynthesis II

Organism: Arabidopsis thaliana
Source: AraCyc 15.0

Reactions in order:
1. geranylgeranyl diphosphate + 5 isopentenyl diphosphate => all-trans-nonaprenyl diphosphate + 5 diphosphate (EC 2.5.1.85; RXN-11486)
   enzyme: geranylgeranyl-diphosphate all-trans-nonaprenyl diphosphate synthase, encoded by SPS2 (AT1G17050.1); located in chloroplast; evidence: experimental, PMID 15784989, 15653808
   enzyme: geranylgeranyl-diphosphate all-trans-nonaprenyl diphosphate synthase, encoded by AT1G36623.1; evidence: computational
   enzyme: all-trans-nonaprenyl diphosphate synthase [geranylgeranyl-diphosphate specific], encoded by GPPS (AT2G34630.2); evidence: computational
   enzyme: geranylgeranyl-diphosphate all-trans-nonaprenyl diphosphate synthase, encoded by SPS1 (AT1G78510.1); located in endoplasmic reticulum; evidence: experimental, PMID 12437513

Genes (4): SPS2, AT1G36623, GPS1, SPS1

Identifier: PWY-6520
Synonyms: solanesyl diphosphate biosynthesis; solanesyl pyrophosphate biosynthesis
Pathway class: Polyprenyl Biosynthesis
Linked pathways: all-trans-nonaprenyl diphosphate -> plastoquinol-9 biosynthesis I -> ubiquinol-9 biosynthesis (eukaryotic); (2E,6E)-farnesyl diphosphate -> trans, trans-farnesyl diphosphate biosynthesis
Evidence: experimental
References: PMID 12437513

Summary:
Isoprenoids are among the most diverse and widely distributed natural compounds. They include both essential products (sterols, quinones, prenylated proteins, chlorophylls) and secondary metabolites (plant terpenoids and hormones) [PMID 15024605].

In this pathway all-trans-geranyl-geranyl diphosphate and multiple units of isopentenyl diphosphate (IPP) undergo a series of polymerizations to form a polyisoprenoid chain of nine units, known as all-trans-nonaprenyl diphosphate or solanesyl diphosphate.

In most organisms, the enzyme that adds the isoprenyl units to form all-trans-nonaprenyl diphosphate prefers geranyl diphosphate, as described in nonaprenyl diphosphate biosynthesis I. However, the enzymes found in Arabidopsis thaliana were shown to prefer all-trans-geranyl-geranyl diphosphate [PMID 12437513]. A view of the pathway starting from the less favored substrate of FPP is depicted in PWY-5805-ARA.

Additional isoprenoid units are added to a maximal length that is determined by the specific synthase. Most organisms generate polyprenyl chains of predominantly one length. Once completed, the polyprenyl chain is incorporated into other molecules, such as quinones. However, the enzyme that attaches the polyprenyl chain to the quinone precursor molecule does not have a preference towards a particular length. Thus, the length of the polyprenyl chain in the mature quinone molecule is determined by the predominant polyprenyl diphosphate synthase enzyme of the organism.

Quinones with nine isoprenyl units in the side chains are very common. They are the predominant form of plastoquinones, found in green plants and cyanobacteria, and are the major quinones in some large Gram-negative and Gram-positive genera, including the Pseudomonads and the Streptococci. Nine-isoprenyl quinones are also found in many animals, including the rat.

Arabidopsis thaliana col possesses two alleles of solanesyl diphosphate synthases - SPS2 supplies the precursor of the plastoquinone side-chain, while SPS1 contributes to the biosynthesis of the ubiquinone side-chain [PMID 15784989].
